Biomass and maintenance functions in Escherichia coli LF82
Subsystem of iLF82_1304, a genome-scale metabolic model of Escherichia coli LF82. It holds 4 reactions and 1 gene.

reaction | equation | compartment | EC | gene rule | PMID
BIOMASS_Ec_iJO1366_WT_53p95M: E. coli biomass objective function (iJO1366) - WT - with 53.95 GAM estimate | 0.000223 10-Formyltetrahydrofolate [cytosol] + 0.000223 2-Demethylmenaquinol 8 [cytosol] + 2.5e-05 [2Fe-2S] iron-sulfur cluster [cytosol] + 0.000248 [4Fe-4S] iron-sulfur cluster [cytosol] + 0.000223 5-Methyltetrahydrofolate [cytosol] + 0.000279 Acetyl-CoA [cytosol] + 0.000223 Adenosylcobalamin [cytosol] + 0.499149 L-Alanine [cytosol] + 0.000223 S-Adenosyl-L-methionine [cytosol] + 0.28742 L-Arginine [cytosol] + 0.234232 L-Asparagine [cytosol] + 0.234232 L-Aspartate [cytosol] + 54.12 ATP [cytosol] + 0.000116 Bis-molybdopterin guanine dinucleotide [cytosol] + 2e-06 Biotin [cytosol] + 0.004952 Calcium [cytosol] + 0.000223 Chorismate [cytosol] + 0.004952 Chloride [cytosol] + 0.002944 Cardiolipin (tetrahexadecanoyl, n-C16:0) [periplasm] + 0.00229 Cardiolipin (tetrahexadec-9-enoyl, n-C16:1) [periplasm] + 0.00118 Cardiolipin (tetraoctadec-11-enoyl, n-C18:1) [periplasm] + 0.000168 CoA [cytosol] + 2.4e-05 Co2+ [cytosol] + 0.008151 Core oligosaccharide lipid A [extracellular space] + 0.129799 CTP [cytosol] + 0.000674 Copper [cytosol] + 0.088988 L-Cysteine [cytosol] + 0.024805 DATP [cytosol] + 0.025612 DCTP [cytosol] + 0.025612 DGTP [cytosol] + 0.024805 DTTP [cytosol] + 0.000223 Enterochelin [cytosol] + 0.000223 FAD [cytosol] + 0.006388 Fe2+ [cytosol] + 0.007428 Iron (Fe3+) [cytosol] + 0.255712 L-Glutamine [cytosol] + 0.255712 L-Glutamate [cytosol] + 0.595297 Glycine [cytosol] + 0.154187 Glycogen [cytosol] + 0.000223 Reduced glutathione [cytosol] + 0.209121 GTP [cytosol] + 48.7529 H2O [cytosol] + 0.000223 Heme O [cytosol] + 0.092056 L-Histidine [cytosol] + 0.282306 L-Isoleucine [cytosol] + 0.18569 Potassium [cytosol] + 0.437778 L-Leucine [cytosol] + 3e-06 Lipoate (protein bound) [cytosol] + 0.333448 L-Lysine [cytosol] + 3.1e-05 Malonyl CoA [cytosol] + 0.149336 L-Methionine [cytosol] + 0.008253 Magnesium [cytosol] + 0.000223 5,10-Methylenetetrahydrofolate [cytosol] + 0.000658 Manganese [cytosol] + 7e-06 Molybdate [cytosol] + 7e-06 Molybdopterin cytosine dinucleotide [cytosol] + 7e-06 Molybdopterin guanine dinucleotide [cytosol] + 0.000223 Menaquinol 8 [cytosol] + 0.001345 Two linked disacharide tripeptide murein units (uncrosslinked, middle of chain) [periplasm] + 0.000605 Two disacharide linked murein units, tripeptide crosslinked tetrapeptide (A2pm->D-ala) (middle of chain) [periplasm] + 0.005381 Two linked disacharide tetrapeptide murein units (uncrosslinked, middle of chain) [periplasm] + 0.005448 Two disacharide linked murein units, tetrapeptide corsslinked tetrapeptide (A2pm->D-ala) (middle of chain) [periplasm] + 0.000673 Three disacharide linked murein units (tetrapeptide crosslinked tetrapeptide (A2pm->D-ala) & tetrapeptide corsslinked tetrapeptide (A2pm->D-ala)) (middle of chain) [periplasm] + 0.001787 NAD+ [cytosol] + 4.5e-05 NADH [cytosol] + 0.000112 NADP+ [cytosol] + 0.000335 NADPH [cytosol] + 0.012379 Ammonium [cytosol] + 0.000307 Nickel [cytosol] + 0.012366 Phosphatidylethanolamine (dihexadecanoyl, n-C16:0) [cytosol] + 0.031798 Phosphatidylethanolamine (dihexadecanoyl, n-C16:0) [periplasm] + 0.009618 Phosphatidylethanolamine (dihexadec-9enoyl, n-C16:1) [cytosol] + 0.024732 Phosphatidylethanolamine (dihexadec-9enoyl, n-C16:1) [periplasm] + 0.004957 Phosphatidylethanolamine (dioctadec-11-enoyl, n-C18:1) [cytosol] + 0.012747 Phosphatidylethanolamine (dioctadec-11-enoyl, n-C18:1) [periplasm] + 0.005707 Phosphatidylglycerol (dihexadecanoyl, n-C16:0) [cytosol] + 0.004892 Phosphatidylglycerol (dihexadecanoyl, n-C16:0) [periplasm] + 0.004439 Phosphatidylglycerol (dihexadec-9-enoyl, n-C16:1) [cytosol] + 0.003805 Phosphatidylglycerol (dihexadec-9-enoyl, n-C16:1) [periplasm] + 0.002288 Phosphatidylglycerol (dioctadec-11-enoyl, n-C18:1) [cytosol] + 0.001961 Phosphatidylglycerol (dioctadec-11-enoyl, n-C18:1) [periplasm] + 0.180021 L-Phenylalanine [cytosol] + 0.000223 Protoheme [cytosol] + 0.214798 L-Proline [cytosol] + 0.03327 Putrescine [cytosol] + 0.000223 Pyridoxal 5'-phosphate [cytosol] + 0.000223 Ubiquinol-8 [cytosol] + 0.000223 Riboflavin [cytosol] + 0.209684 L-Serine [cytosol] + 0.000223 Siroheme [cytosol] + 0.004126 Sulfate [cytosol] + 0.006744 Spermidine [cytosol] + 9.8e-05 Succinyl-CoA [cytosol] + 0.000223 5,6,7,8-Tetrahydrofolate [cytosol] + 0.000223 Thiamine diphosphate [cytosol] + 0.246506 L-Threonine [cytosol] + 0.055234 L-Tryptophan [cytosol] + 0.133993 L-Tyrosine [cytosol] + 5.5e-05 Undecaprenyl diphosphate [cytosol] + 0.140101 UTP [cytosol] + 0.411184 L-Valine [cytosol] + 0.000324 Zinc [cytosol] => 53.95 ADP [cytosol] + 53.95 H+ [cytosol] + 53.9459 Phosphate [cytosol] + 0.749831 Diphosphate [cytosol] | several | - | - | -
BIOMASS_Ec_iJO1366_core_53p95M: E. coli biomass objective function (iJO1366) - core - with 53.95 GAM estimate | 0.000223 10-Formyltetrahydrofolate [cytosol] + 2.6e-05 [2Fe-2S] iron-sulfur cluster [cytosol] + 0.000223 2-Octaprenyl-6-hydroxyphenol [cytosol] + 0.00026 [4Fe-4S] iron-sulfur cluster [cytosol] + 0.513689 L-Alanine [cytosol] + 0.000223 S-Adenosyl-L-methionine [cytosol] + 0.295792 L-Arginine [cytosol] + 0.241055 L-Asparagine [cytosol] + 0.241055 L-Aspartate [cytosol] + 54.1248 ATP [cytosol] + 0.000122 Bis-molybdopterin guanine dinucleotide [cytosol] + 2e-06 Biotin [cytosol] + 0.005205 Calcium [cytosol] + 0.005205 Chloride [cytosol] + 0.000576 CoA [cytosol] + 2.5e-05 Co2+ [cytosol] + 0.133508 CTP [cytosol] + 0.000709 Copper [cytosol] + 0.09158 L-Cysteine [cytosol] + 0.026166 DATP [cytosol] + 0.027017 DCTP [cytosol] + 0.027017 DGTP [cytosol] + 0.026166 DTTP [cytosol] + 0.000223 FAD [cytosol] + 0.006715 Fe2+ [cytosol] + 0.007808 Iron (Fe3+) [cytosol] + 0.26316 L-Glutamine [cytosol] + 0.26316 L-Glutamate [cytosol] + 0.612638 Glycine [cytosol] + 0.215096 GTP [cytosol] + 48.6015 H2O [cytosol] + 0.094738 L-Histidine [cytosol] + 0.290529 L-Isoleucine [cytosol] + 0.195193 Potassium [cytosol] + 0.019456 KDO(2)-lipid IV(A) [extracellular space] + 0.450531 L-Leucine [cytosol] + 0.343161 L-Lysine [cytosol] + 0.153686 L-Methionine [cytosol] + 0.008675 Magnesium [cytosol] + 0.000223 5,10-Methylenetetrahydrofolate [cytosol] + 0.000691 Manganese [cytosol] + 7e-06 Molybdate [cytosol] + 0.013894 Two disacharide linked murein units, pentapeptide crosslinked tetrapeptide (A2pm->D-ala) (middle of chain) [periplasm] + 0.001831 NAD+ [cytosol] + 0.000447 NADP+ [cytosol] + 0.013013 Ammonium [cytosol] + 0.000323 Nickel [cytosol] + 0.017868 Phosphatidylethanolamine (dihexadecanoyl, n-C16:0) [cytosol] + 0.045946 Phosphatidylethanolamine (dihexadecanoyl, n-C16:0) [periplasm] + 0.054154 Phosphatidylethanolamine (dihexadec-9enoyl, n-C16:1) [cytosol] + 0.02106 Phosphatidylethanolamine (dihexadec-9enoyl, n-C16:1) [periplasm] + 0.185265 L-Phenylalanine [cytosol] + 0.000223 Protoheme [cytosol] + 0.221055 L-Proline [cytosol] + 0.000223 Pyridoxal 5'-phosphate [cytosol] + 0.000223 Riboflavin [cytosol] + 0.215792 L-Serine [cytosol] + 0.000223 Siroheme [cytosol] + 0.004338 Sulfate [cytosol] + 0.000223 5,6,7,8-Tetrahydrofolate [cytosol] + 0.000223 Thiamine diphosphate [cytosol] + 0.253687 L-Threonine [cytosol] + 0.056843 L-Tryptophan [cytosol] + 0.137896 L-Tyrosine [cytosol] + 5.5e-05 Undecaprenyl diphosphate [cytosol] + 0.144104 UTP [cytosol] + 0.423162 L-Valine [cytosol] + 0.000341 Zinc [cytosol] => 53.95 ADP [cytosol] + 53.95 H+ [cytosol] + 53.9457 Phosphate [cytosol] + 0.773903 Diphosphate [cytosol] | several | - | - | -
ATPM: ATP maintenance requirement | ATP + H2O => ADP + H+ + Phosphate | cytosol | 3.6.1.5, 3.6.3.34, 3.6.3.20, 3.6.3.53, 3.6.3.8, 3.6.3.32, 3.6.4.12, 3.6.3.48, 3.6.3.40, 3.6.3.9, 3.6.3.23, 3.6.3.22, 3.6.3.54, 3.6.3.1, 3.6.1.8, 3.6.3.29, 3.6.3.17, 3.6.3.50, 3.6.3.39, 3.6.3.19, 3.6.3.4, 3.6.3.35, 3.6.3.16, 3.6.4.4, 3.6.3.37, 3.6.4.8, 3.6.3.31, 3.6.3.6, 3.6.4.5, 3.6.3.52, 3.6.3.2, 3.6.3.14, 3.6.3.51, 3.6.3.25, 3.6.3.38, 3.6.3.33, 3.6.3.43, 3.6.4.10, 3.6.4.13, 3.6.3.3, 3.6.3.10, 3.6.3.24, 3.6.3.44, 3.6.3.15, 3.6.3.5, 3.6.1.3, 3.6.1.15, 3.6.4.2, 3.6.4.3, 3.6.3.42, 3.6.3.11, 3.6.3.28, 3.6.3.30, 3.6.4.1, 3.6.4.11, 3.6.3.47, 3.6.4.6, 3.6.3.36, 3.6.3.21, 3.6.3.12, 3.6.3.18, 3.6.3.26, 3.6.3.27, 3.6.3.7, 3.6.4.9, 3.6.4.7, 3.6.3.46, 3.6.3.41, 3.6.3.49 | - | -
NTP1: Nucleoside-triphosphatase (ATP) | ATP + H2O => ADP + H+ + Phosphate | cytosol | 3.6.1.5, 3.6.3.34, 3.6.3.20, 3.6.3.53, 3.6.3.8, 3.6.3.32, 3.6.4.12, 3.6.3.48, 3.6.3.40, 3.6.3.9, 3.6.3.23, 3.6.3.22, 3.6.3.54, 3.6.3.1, 3.6.1.8, 3.6.3.29, 3.6.3.17, 3.6.3.50, 3.6.3.39, 3.6.3.19, 3.6.3.4, 3.6.3.35, 3.6.3.16, 3.6.4.4, 3.6.3.37, 3.6.4.8, 3.6.3.31, 3.6.3.6, 3.6.4.5, 3.6.3.52, 3.6.3.2, 3.6.3.14, 3.6.3.51, 3.6.3.25, 3.6.3.38, 3.6.3.33, 3.6.3.43, 3.6.4.10, 3.6.4.13, 3.6.3.3, 3.6.3.10, 3.6.3.24, 3.6.3.44, 3.6.3.15, 3.6.3.5, 3.6.1.3, 3.6.1.15, 3.6.4.2, 3.6.4.3, 3.6.3.42, 3.6.3.11, 3.6.3.28, 3.6.3.30, 3.6.4.1, 3.6.4.11, 3.6.3.47, 3.6.4.6, 3.6.3.36, 3.6.3.21, 3.6.3.12, 3.6.3.18, 3.6.3.26, 3.6.3.27, 3.6.3.7, 3.6.4.9, 3.6.4.7, 3.6.3.46, 3.6.3.41, 3.6.3.49 | rsgA | -